benz(a)anthracene
Poeciliopsis lucida, Comparative Toxicogenomics Database, MeSH C030935

Benz(a)anthracene results in increased expression of protein:
- CYP1A1 (PMID 11979591)
